Curated model of A. baumannii ATCC 19606 (BioModels MODEL2406250008): Fatty acid biosynthesis; rn01040 Biosynthesis of unsaturated fatty acids; rn01212 Fatty acid metabolism
Organism: Acinetobacter baumannii ATCC 19606 = CIP 70.34 = JCM 6841
1 reaction and 1 gene.

reaction | equation | compartment | EC | gene rule | PMID
R07762: Hexadecanoyl-[acp] + Malonyl-[acyl-carrier protein] REVERSIBLE_RXN_SIGN 3-Oxostearoyl-[acp] + Acyl-carrier protein + CO2 Hexadecanoyl-[acp] + Malonyl-[acyl-carrier protein] | Malonyl-[acyl-carrier protein] + Hexadecanoyl-[acp] -> CO2 + Acyl-carrier protein + 3-Oxostearoyl-[acp] | cytoplasm | 2.3.1.41, 2.3.1.179, 2.3.1.199, 2.3.1.- | PROKKA_01021 | -